superpathway of menaquinol-8 biosynthesis II

Source: MetaCyc pathway diagram

Processes:
1. chorismate => H2O + 3-[(1-carboxyvinyl)oxy]benzoate
   catalysed by: MqnA; Cj1285c; Acel_0261
2. 3-[(1-carboxyvinyl)oxy]benzoate + H2O + SAM => hydrogencarbonate + met + H+ + 6-amino-6-deoxyfutalosine
   catalysed by: MqnE
3. H2O + 6-amino-6-deoxyfutalosine + H+ => ammonium + futalosine
   catalysed by: MqnX (needs or is activated by AMP)
4. futalosine + H2O => dehypoxanthine futalosine + hypoxanthine
   catalysed by: MqnB
5. SAM + dehypoxanthine futalosine => H+ + met + 5'-deoxyadenosine + cyclic dehypoxanthine futalosine
   catalysed by: MqnC
6. cyclic dehypoxanthine futalosine => an unknown compound + 1,4-dihydroxy-6-naphthoate
   catalysed by: MqnD
7. (2E,6E)-farnesyl diphosphate + 5 IPP => all-trans-octaprenyl diphosphate + 5 diphosphate
   catalysed by: solanesyl diphosphate synthase; IspB
8. H+ + all-trans-octaprenyl diphosphate + 1,4-dihydroxy-6-naphthoate => CO2 + demethylmenaquinol-8 + diphosphate
9. SAM + demethylmenaquinol-8 => menaquinol-8 + H+ + SAH
   catalysed by: UbiE

Identifier: PWY-6263
